cystine reductase
EC 1.8.1.6
Class: Oxidoreductases > Acting on a sulfur group of donors > With NAD+ or NADP+ as acceptor
Systematic name: L-cysteine:NAD+ oxidoreductase
Also called: cystine reductase (NADH); NADH-dependent cystine reductase; cystine reductase (NADH2); NADH2:L-cystine oxidoreductase

Reaction:
- 2 L-cysteine + NAD+ = L-cystine + NADH + H+

Reactions in KEGG:
- 2 L-Cysteine + NAD+ <=> L-Cystine + H+ + NADH (R00892)

Substrates:
- L-cysteine; NAD+

Products:
- L-cystine; NADH; H+

Pathways:
- Cysteine and methionine metabolism (map00270)
- Metabolic pathways (map01100)

History:
- EC 1.8.1.6 created 1961 as EC 1.6.4.1, transferred 2002 to EC 1.8.1.6

References:
- ROMANO AH and NICKERSON WJ. Cystine reductase of pea seeds and yeasts. J Biol Chem 208:409-16 (1954) PMID:13174550
- Carroll JE et al. Alpha-substituted cystines as possible substrates for cystine reductase and L-amino acid oxidase. Biochim Biophys Acta 198:601-3 (1970) PMID:5436160
- Maresca B et al. Cystine reductase in the dimorphic fungus Histoplasma capsulatum. J Bacteriol 135:987-92 (1978) PMID:211119
